ribostamycin:4-(gamma-L-glutamylamino)-(S)-2-hydroxybutanoyl-[BtrI acyl-carrier protein] 4-(gamma-L-glutamylamino)-(S)-2-hydroxybutanoate transferase
KEGG ortholog K13563
Symbol: btrH
EC: 2.3.2.19

Reactions catalysed
- 4-(gamma-L-Glutamylamino)-(2S)-2-hydroxybutanoyl-[acp] + Ribostamycin <=> Acyl-carrier protein + gamma-L-Glutamyl-butirosin B (R08909)

Pathways
- Neomycin, kanamycin and gentamicin biosynthesis (map00524)
- Biosynthesis of secondary metabolites (map01110)

Functional classification
- Enzymes > 2. Transferases > 2.3  Acyltransferases > 2.3.2  Aminoacyltransferases > 2.3.2.19  ribostamycin 4-(gamma-L-glutamylamino)-(S)-2-hydroxybutanoate transferase

References
- Kudo F et al. Extended sequence and functional analysis of the butirosin biosynthetic gene cluster in Bacillus circulans SANK 72073. J Antibiot (Tokyo) 58:373-9 (2005) doi:10.1038/ja.2005.47
- Kudo F and Eguchi T. Biosynthetic enzymes for the aminoglycosides butirosin and neomycin. Methods Enzymol 459:493-519 (2009) doi:10.1016/S0076-6879(09)04620-5
- Llewellyn NM et al. Biosynthesis of butirosin: transfer and deprotection of the unique amino acid side chain. Chem Biol 14:379-86 (2007) doi:10.1016/j.chembiol.2007.02.005
